# Thioredoxin-1 (TRX1, YLR043C, UniProt P22217); also called Thioredoxin I, TR-I, Thioredoxin-2

Organism: Saccharomyces cerevisiae S288C
Location: Cytoplasm. Golgi apparatus membrane; Peripheral membrane protein. Nucleus
General function: Involved in electron carrier activity
Specific function: Participates as a hydrogen donor in redox reactions through the reversible oxidation of its active center dithiol to a disulfide, accompanied by the transfer of 2 electrons and 2 protons. It is involved in many cellular processes, including deoxyribonucleotide synthesis, repair of oxidatively damaged proteins, protein folding, sulfur metabolism, and redox homeostasis. Thioredoxin-dependent enzymes include phosphoadenosine-phosphosulfate reductase MET16, alkyl- hydroperoxide reductase DOT5, thioredoxin peroxidases TSA1 and TSA2, alkyl hydroperoxide reductase AHP1, and peroxiredoxin HYR1. Thioredoxin is also involved in protection against reducing stress. As part of the LMA1 complex, it is involved in the facilitation of vesicle fusion such as homotypic vacuole and ER- derived COPII vesicle fusion with the Golgi. This activity does not require the redox mechanism

## Reactions
Adenosine triphosphate + thioredoxin dithiol => dATP + thioredoxin disulfide + water
thioredoxin dithiol + Cytidine triphosphate => thioredoxin disulfide + water + dCTP
GTP + thioredoxin dithiol => thioredoxin disulfide + water + dGTP
Uridine triphosphate + thioredoxin dithiol => thioredoxin disulfide + Deoxyuridine triphosphate + water

## Metabolites
Adenosine triphosphate; Deoxyuridine triphosphate; Cytidine triphosphate; Uridine triphosphate; NADPH; NADP; GTP; dCTP; dATP; dGTP; hydron; Hydrogen peroxide; water

## Gene Ontology
Function: oxidoreductase activity; electron carrier activity; oxidoreductase activity, acting on a sulfur group of donors; disulfide oxidoreductase activity; protein disulfide oxidoreductase activity; catalytic activity
Process: metabolic process; small molecule metabolic process; cellular process; cellular homeostasis; cell redox homeostasis; organic ether metabolic process; glycerol ether metabolic process

## References
PMID 1988444, PMID 2026619, PMID 1561834, PMID 9169871, PMID 17322287, PMID 7961686, PMID 4945270, PMID 3060034, PMID 9015301, PMID 9657146, PMID 10681558, PMID 9988687, PMID 12410842, PMID 12437921, PMID 11018134, PMID 11169096, PMID 12914955, PMID 14562095, PMID 14562106, PMID 18407956